Pathway figure: Mitochondrial ROS generation, neutralization, macromolecular damage and repair
Paper: A midlife crisis for the mitochondrial free radical theory of aging. Jeffrey A Stuart, et al. Longev Healthspan. 2014;3:4-4. PMC3977679, F1

Caption: Mitochondrial ROS generation, neutralization, macromolecular damage and repair. A. Superoxide (O2•-) is generated in the mitochondrial matrix or inner membrane space (IMS) when an electron is donated to O2 (shown for complex I and III here). Superoxide produced in the IMS is converted to H2O2 by Cu/Zn superoxide dismutase (CuZnSOD). Superoxide produced in the matrix is converted to H2O2 by Mn superoxide dismustase (MnSOD). H2O2 can be neutralized to H2O through the action of the glutathione peroxidase (GPX)/glutathione reductase (GR) cycle at the expense of reducing equivalents (NADPH) (reduced glutathione = GSH; oxidized glutathione = GSSG). H2O2 may also be converted to H2O by peroxiredoxin (Prx), coupled to the oxidation of reduced thioredoxin (Trx). Oxidized Trx is reduced by thioredoxin reductase (TrxR) at the expense of reducing equivalents (nicotinamide adenine dinucleotide phosphate, NADPH). H2O2 can also diffuse into the cytosol, where it is neutralized to H2O by catalase (CAT) or other cytosolic enzymes (not shown). Superoxide in the matrix or IMS can form other ROS, such as peroxynitrite (ONOO-). H2O2 may also form other ROS, such as hydroxyl radicals (•OH). B. ROS produced by mitochondria can damage nuclear and mitochondrial DNA, causing lesions, including base modifications. These effects are countered by a variety of DNA repair processes, including the base excision repair pathway. C. ROS generated by mitochondria may damage cytosolic proteins. Heat shock proteins (Hsps) interact with misfolded proteins and assist in returning proteins to their native structure. Alternatively, damaged proteins can be ubiquitinated (Ub) and degraded by proteasomes. D. ROS generated by mitochondria can damage membrane phospholipid fatty acids via peroxidation reactions. Note that, for the purpose of clarity, this figure omits and/or simplifies some pathways involved in mitochondrial ROS metabolism.
